MNXR156042: Very-long-chain enoyl-CoA reductase (22:0 forming)

Reaction: Docosanoyl-CoA + NADP(+) = (2E)-docosenoyl-CoA + NADPH
Not balanced or not checked.

The same reaction in each source database:
- BiGG EAR220_c (Very-long-chain enoyl-CoA reductase (22:0 forming)): Nicotinamide adenine dinucleotide phosphate + Docosanoyl-CoA = H+ + Nicotinamide adenine dinucleotide phosphate - reduced + (2E)-docosenoyl-CoA
